# Cyclo(L-Phe-L-Pro)
KEGG compound C11847
Also called: (3S-trans)-3-Benzylhexahydropyrrolo(1,2-a)pyrazine-1,4-dione

Properties:
- Formula: C14H16N2O2
- Exact mass: 244.1212
- Mol weight: 244.29

Cross-references:
- CAS: 3705-26-8
- PubChem: 14009
- ChEBI: 69440
- KNApSAcK: C00038889
- J-GLOBAL: J232.296J
